MNXR107306: succinyl-CoA:3-hydroxy-3-methylglutarate CoA-transferase

Reaction: (3S)-3-hydroxy-3-methylglutaryl-CoA (MNXM1104235) + succinate (MNXM25) = succinyl-CoA (MNXM1104774) + 3-hydroxy-3-methylglutarate (MNXM731593)
Mass and charge balanced.
Compounds:
- (3S)-3-hydroxy-3-methylglutaryl-CoA (MNXM1104235; chebi:43074), C27H39N7O20P3S, charge -5, SMILES CC(C)(COP(=O)([O-])OP(=O)([O-])OC[C@H]1O[C@@H](N2C=NC3=C2N=CN=C3N)[C@H](O)[C@@H]1OP(=O)([O-])[O-])[C@@H](O)C(=O)NCCC(=O)NCCSC(=O)C[C@@](C)(O)CC(=O)[O-]
- succinate (MNXM25; chebi:30031), C4H4O4, charge -2, SMILES O=C([O-])CCC(=O)[O-]
- succinyl-CoA (MNXM1104774; chebi:57292), C25H35N7O19P3S, charge -5, SMILES CC(C)(COP(=O)([O-])OP(=O)([O-])OC[C@H]1O[C@@H](N2C=NC3=C2N=CN=C3N)[C@H](O)[C@@H]1OP(=O)([O-])[O-])[C@@H](O)C(=O)NCCC(=O)NCCSC(=O)CCC(=O)[O-]
- 3-hydroxy-3-methylglutarate (MNXM731593; chebi:17325), C6H8O5, charge -2, SMILES CC(O)(CC(=O)[O-])CC(=O)[O-]
EC numbers: 2.8.3.13 (succinate--hydroxymethylglutarate CoA-transferase)

The same reaction in each source database:
- KEGG R02084 (succinyl-CoA:3-hydroxy-3-methylglutarate CoA-transferase): Succinyl-CoA + 3-Hydroxy-3-methylglutarate <=> Succinate + (S)-3-Hydroxy-3-methylglutaryl-CoA
- MetaCyc 2.8.3.13-RXN: succinyl-CoA + 3-hydroxy-3-methylglutarate = succinate + (S)-3-hydroxy-3-methylglutaryl-CoA
- Rhea 12284: 3-hydroxy-3-methylglutarate + succinyl-CoA = (3S)-3-hydroxy-3-methylglutaryl-CoA + succinate
- ModelSEED rxn01503 (succinyl-CoA:3-hydroxy-3-methylglutarate CoA-transferase; R02084; dicarboxyl-CoA:dicarboxylic acid coenzyme A transferase; hydroxymethylglutarate coenzyme A-transferase; succinate-hydroxymethylglutarate CoA-transferase): Succinyl-CoA + Meglutol = Succinate + HMG-CoA
